MNXR200697: processing and export of (pro)bacteriocin

Reaction: a bacteriocin [side 1] + ADP [side 2] + phosphate [side 2] = a probacteriocin [side 2] + ATP [side 2] + H2O [side 2]
Not balanced or not checked. Transport between compartments.
Compounds:
- a bacteriocin (MNXM1566649; metacycM:a-bacteriocin)
- ADP (MNXM40333; chebi:456216), C10H12N5O10P2, charge -3, SMILES NC1=NC=NC2=C1N=CN2[C@@H]1O[C@H](COP(=O)([O-])OP(=O)([O-])[O-])[C@@H](O)[C@H]1O
- phosphate (MNXM9; chebi:43474), HO4P, charge -2, SMILES [H]OP(=O)([O-])[O-]
- a probacteriocin (MNXM1566657; metacycM:a-probacteriocin)
- ATP (MNXM3; chebi:30616), C10H12N5O13P3, charge -4, SMILES NC1=NC=NC2=C1N=CN2[C@@H]1O[C@H](COP(=O)([O-])OP(=O)([O-])OP(=O)([O-])[O-])[C@@H](O)[C@H]1O
- H2O (WATER; mnx:WATER), H2O, charge 0, SMILES [H]O[H]

The same reaction in each source database:
- MetaCyc TRANS-RXN-1563 (processing and export of (pro)bacteriocin): a probacteriocin [inside] + ATP [inside] + H2O [inside] => a bacteriocin [outside] + ADP [inside] + phosphate [inside] + H+ [inside]
